Pathway figure: The possible mechanisms used by M
Paper: Notch Signaling Pathway Expression in the Skin of Leprosy Patients: Association With Skin and Neural Damage. Héctor Serrano-Coll, et al. Front Immunol. 2020;11:368. PMC7096478, F9
Possible Homo sapiens genes, matched automatically to the figure's text: JAG1, NOTCH1, RUNX1
Possible Mus musculus genes, matched automatically to the figure's text: Jag1, Notch1, Runx1

Caption: Hypothetical model of the possible mechanisms used by M. leprae to modulate the expression of the Notch signaling pathway in the hair follicle and their consequences. This figure shows how M. leprae could reduce the expression of Hes-1 in the hair follicle. This fact would block the activation of STAT3 and the function of stem cells located in the bulge, which is partially mitigated for the expression of Runx-1. In addition, the reduction of the Hes-1 expression could induce the loss of hair follicles in the skin of leprosy patients.
